EC 3.8.1.2: (S)-2-haloacid dehalogenase (BRENDA) (part 2 of 3)
Reaction: (S)-2-haloacid + H2O = (R)-2-hydroxyacid + halide

Vyazmensky, M.; Geresh, S. Substrate specificity and product stereochemistry in the dehalogenation of 2-haloacids with the crude enzyme preparation from Pseudomonas putida (1998), Enzyme Microb. Technol., 22, 323-328.
Organisms: Pseudomonas putida, Pseudomonas putida No. 109, Xanthobacter autotrophicus
Protein: No. 109 [Pseudomonas putida, Pseudomonas putida No. 109]
Reaction and mechanism: (S)-2-haloacid + H2O = (R)-2-hydroxyacid + halide (the stereochemistry of the product obtained from racemic 2-brompropionic acid by the action of celite-immobilized disrupted cells in dimethylsulfoxid differs from that of the enantiomer obtained in an aqueous buffer) [Pseudomonas putida]
Natural substrates and products: L-2-haloalkanoic acid + H2O -> D-2-hydroxyalkanoic acid + halide [Pseudomonas putida, Xanthobacter autotrophicus]
Substrates and products: (S)-2-haloacid + H2O -> (R)-2-hydroxyacid + halide [Xanthobacter autotrophicus]; (S)-2-haloacid + H2O -> (R)-2-hydroxyacid + halide (reaction by inversion of the configuration in a mixture of dimethylsulfoxide and buffer, but in presence of stoichiometric amounts of water proceeds without inversion of the configuration contrary to the behavior in an aqueous environment) [Pseudomonas putida, Pseudomonas putida No. 109]; 2-bromopropionic acid + H2O -> ? [Pseudomonas putida, Pseudomonas putida No. 109]; 2-chloro-3-hydroxypropionate + H2O -> glycerate + HCl [Pseudomonas putida, Pseudomonas putida No. 109]; 2-chloro-n-butyrate + H2O -> 2-hydroxybutyrate + HCl [Pseudomonas putida, Pseudomonas putida No. 109]; 2-chloropropionic acid + H2O -> ? [Pseudomonas putida, Pseudomonas putida No. 109]; alpha-bromophenylacetic acid + H2O -> ? [Pseudomonas putida]
Organic solvents: DMSO (the stereochemistry of the product obtained from racemic 2-bromopropionic acid by the action of celite-immobilized disrupted cells in dimethylsulfoxide differs from that of the enantiomer obtained in an aqueous buffer) [Pseudomonas putida]

Esaki, N.; Kurihara, T.; Li, Y.F.; Ichiyama, S. Novel mechanism of enzymatic hydrolysis involving cyanoalanine intermediate revealed by mass spectrometric monitoring of an enzyme reaction (2001), ICR Annual Report, 7, 46-47.
Organisms: Pseudomonas putida, Pseudomonas putida YL
Protein: YL [Pseudomonas putida, Pseudomonas putida YL]
Reaction and mechanism: (S)-2-haloacid + H2O = (R)-2-hydroxyacid + halide (Asp10 of the enzyme functions as a catalytic nucleophile: the residue attacks the alpha-carbon of the substrate to form an ester intermediate, which is subsequently hydrolysed to release the product) [Pseudomonas putida]
Natural substrates and products: L-2-haloalkanoic acid + H2O -> D-2-hydroxyalkanoic acid + halide [Pseudomonas putida, Pseudomonas putida YL]
Substrates and products: (S)-2-haloacid + H2O -> (R)-2-hydroxyacid + halide [Pseudomonas putida, Pseudomonas putida YL]
Variants: D10N (Asn10 of the mutant enzyme is spontaneously deaminated to yield Asp, though slowly, causing increasing activity of the mutant preparation) [Pseudomonas putida]

Muridiyatmo, U.; Asmara, W.; Tsang, J.S.H.; Baines, A.J.; Bull, A.T.; Hardmann, D.J. Molecular biology of the 2-haloacid halidohydrolas IVa from Pseudomonas cepacia MBA4 (1992), Biochem. J., 284, 87-93.
Organisms: Burkholderia cepacia
Molecular weight: 25900 Da (calculated from amino acid sequence)
Cloning: expression in Escherichia coli and Pseudomonas putida

Schneidet, B.; Mullet, R.; Fran, R.; Lingens, F. Complete nucleotide sequences and comparison of the structural genes of two 2-haloalkanoic acid dehalogenases from Pseudomonas sp. Strain CBS3 (1991), J. Bacteriol., 173, 1530-1535.
Organisms: Pseudomonas sp.
Molecular weight: 25400 Da (calculated from amino acid sequence); 25680 Da (calculated from amino acid sequence)

Barth, P.T.; Bolton, L.; Thomson, J.C. Cloning and partial sequencing of an operon encoding two Pseudomonas putida haloalkanoate dehalogenases of opposite stereospecificity (1992), J. Bacteriol., 174, 2612-2619.
Organisms: Pseudomonas putida, Pseudomonas putida AJ1
Protein: AJ1 [Pseudomonas putida, Pseudomonas putida AJ1]
Substrates and products: (R,S)-2-chloropropionic acid + H2O -> (S)-lactic acid + (S)-2-chloropropionic acid + HCl [Pseudomonas putida, Pseudomonas putida AJ1]
Localisation: cytoplasm [Pseudomonas putida]
Molecular weight: 33600 Da (calculated from amino acid sequence) [Pseudomonas putida]
pH optimum: 7.4 [Pseudomonas putida]
Temperature optimum: 30 °C [Pseudomonas putida]
Cloning: expression in Escherichia coli and Pseudomonas putida hosts by using broad-host-range vectors [Pseudomonas putida]
Application: synthesis (production of (S)-2-chloropropionic acid, which is used in the synthesis of optically active phenoxypropionic acid herbicides) [Pseudomonas putida]

Kawasaki, H.; Toyama, T.; Maeda, T.; Nishino, H.; Tonomura K. Cloning and sequence analysis of a plasmid-encoded 2-haloacid dehalogenases gene from Pseudomonas putida No. 109 (1994), Biosci. Biotechnol. Biochem., 58, 160-163.
Organisms: Pseudomonas putida, Pseudomonas putida No. 109
Protein: No. 109 [Pseudomonas putida, Pseudomonas putida No. 109]
Molecular weight: 25230 Da (calculated from amino acid sequence) [Pseudomonas putida]
Cloning: expression in Escherichia coli [Pseudomonas putida]

Nardi-Dei, V.; Kurihara, T.; Okamura, T.; Liu, J.Q.; Koshijawa, H.; Ozaki, H.; Terashima, Y.; Esaki, N.; Soda, K. Comparative studies of genes encoding thermostable L-2-halo acid dehalogenase from Pseudomonas sp. strain YL, other dehalogenases, and two related hypothetical proteins from Escherichia coli (1994), Appl. Environ. Microbiol., 60, 3375-3380.
Organisms: Pseudomonas sp.
Molecular weight: 26180 Da (calculated from amino acid sequence)
Cloning: expression in Escherichia coli

van der Ploeg, J.; Janssen D.B. Sequence analysis of the upstream region of dhlB, the gene encoding haloalkanoic acid dehalogease of Xanthobacter autotrophicus GJ10 (1995), Biodegradation, 6, 257-263.
Organisms: Xanthobacter autotrophicus, Xanthobacter autotrophicus GJ10
Organism: GJ10 []

Kurihara, T.; Liu, J.Q.; Nardi-Dei, V.; Koshikawa, H.; Esaki, N.; Soda, K. Comprehensive site-directed mutagenesis of L-2-halo acid dehalogenase to probe catalytic amino acid residues (1995), J. Biochem., 117, 1317-1322.
Organisms: Burkholderia cepacia, Burkholderia cepacia MBA4, Moraxella sp., Moraxella sp. B, Pseudomonas sp., Pseudomonas putida, Pseudomonas putida AJ1, Pseudomonas putida No. 109, Xanthobacter autotrophicus, Xanthobacter autotrophicus GJ10
Protein: AJ1; No. 109 [Pseudomonas putida]; AJ1 [Pseudomonas putida AJ1]; No. 109 [Pseudomonas putida No. 109]; GJ10 [Xanthobacter autotrophicus, Xanthobacter autotrophicus GJ10]
Substrates and products: (S)-2-haloacid + H2O -> (R)-2-hydroxyacid + halide [Pseudomonas sp., Pseudomonas putida, Moraxella sp., Burkholderia cepacia, Xanthobacter autotrophicus, Pseudomonas putida AJ1, Burkholderia cepacia MBA4, Xanthobacter autotrophicus GJ10, Pseudomonas putida No. 109, Moraxella sp. B]; L-2-chloropropionate + H2O -> D-lactate + HCl [Pseudomonas sp., Pseudomonas putida, Xanthobacter autotrophicus, Pseudomonas putida AJ1, Xanthobacter autotrophicus GJ10, Pseudomonas putida No. 109]
KM: 0.37 mM for L-2-chloropropionate (comparison with mutant enzymes) [Pseudomonas sp.]
kcat: 47 s-1 for L-2-chloropropionate (comparison with mutant enzymes) [Pseudomonas sp.]
Specific activity: specific activities of diverse mutants [Pseudomonas sp.]; 100 µmol/min/mg [Pseudomonas sp.]
Variants: mutants of all the 36 highly conserved charged and polar amino acid residues of enzyme, D10, D180, R41, K151, S118, S175, T14, Y157, and N177 play indispensable roles in the catalysis [Pseudomonas sp.]

Higgins, T.P.; Hope, S.J.; Effendi, A.J.; Dawson, S.; Dancer, B.N. Biochemical and molecular characterisation of the 2,3-dichloro-1-propanol dehalogenase and stereospecific haloalkanoic dehalogenases from a versatile Agrobacterium sp (2005), Biodegradation, 16, 485-492.
Organisms: Agrobacterium sp.
Substrates and products: L-2-chloropropionate + H2O -> ?
KM: 19.5 mM for L-2-chloropropionate
Subunits: monomer (1 * 31000, SDS-PAGE)
Molecular weight: 31000 Da (gel filtration)
Purification: expression in Escherichia coli
Names used: L-2-MCPA dehalogenase

Rye, C.A.; Isupov, M.N.; Lebedev, A.A.; Littlechild, J.A. An order-disorder twin crystal of L-2-haloacid dehalogenase from Sulfolobus tokodaii (2007), Acta Crystallogr. Sect. D, 63, 926-930.
Organisms: Sulfurisphaera tokodaii
Substrates and products: (R,S)-2-bromopropionic acid + H2O -> (S)-lactic acid + (S)-2-bromopropionic acid + HCl; (R,S)-2-chloropropionic acid + H2O -> (S)-lactic acid + (S)-2-chloropropionic acid + HCl
Subunits: dimer (2 * 24000, SDS-PAGE)
Molecular weight: 24000 Da (2 * 24000, SDS-PAGE); 50000 Da (gel filtration)
Crystal structure: refined to 1.9 A resolution. Crystal is an orderdisorder twin by reticular merohedry with a twin index of 10
Cloning: expression in Escherichia coli

Yamamoto, H.; Takio, K.; Sugahara, M.; Kunishima, N. Structure of a haloacid dehalogenase superfamily phosphatase PH1421 from Pyrococcus horikoshii OT3: oligomeric state and thermoadaptation mechanism (2008), Acta Crystallogr. Sect. D, 64, 1068-1077.
Organisms: Pyrococcus horikoshii, Pyrococcus horikoshii OT-3
Protein: strain OT3 [Pyrococcus horikoshii, Pyrococcus horikoshii OT-3]
Substrates and products: PH1421 is a magnesium-dependent haloacid dehalogenase phosphatase that acts on compounds closely related to 2-phosphoglycolate, the enzyme does possess 4-nitrophenyl phosphate hydrolase activity in the presence of Mg2+ [Pyrococcus horikoshii, Pyrococcus horikoshii OT-3]
Metals and ions: Mg2+ (dependent on) [Pyrococcus horikoshii]
Subunits: homodimer (2 * 25600, SDS-PAGE) [Pyrococcus horikoshii]
Molecular weight: 25600 Da (SDS-PAGE) [Pyrococcus horikoshii]; 49700 Da (calculated apparent molecular weight) [Pyrococcus horikoshii]
Crystal structure: oil-microbatch method, in 200 mM NaCl and 20 mM Tris-HCl pH 8.0, 25.5% (w/v) polyethylene glycol 4000, 0.17 M ammonium acetate, 15% (w/v) glycerol and 85 mM sodium acetate buffer, pH 4.6, at 20°C [Pyrococcus horikoshii]
Cloning: expressed in Escherichia coli BL21-Codon Plus (DE3)-RIL cells [Pyrococcus horikoshii]
Purification: HiPrep 26/10 column chromatography, Super Q Toyopearl 650M column chromatography, hydroxyapatite column chromatography, and Superdex 200 gel filtration [Pyrococcus horikoshii]
Names used: L-2-haloacid dehalogenase [Pyrococcus horikoshii]; PH1421 [Pyrococcus horikoshii]

Rye, C.A.; Isupov, M.N.; Lebedev, A.A.; Littlechild, J.A. Biochemical and structural studies of a L-haloacid dehalogenase from the thermophilic archaeon Sulfolobus tokodaii (2009), Extremophiles, 13, 179-190.
Organisms: Sulfurisphaera tokodaii, Sulfurisphaera tokodaii 7
Protein: ST2570 (Q96XE7) (201 amino acids long hypothetical 2-haloalkanoic acid dehalogenase) [Sulfurisphaera tokodaii, Sulfurisphaera tokodaii 7]
Inhibitors (-): no inhibition with up to 100 mM of D/L-lactate or pyruvate [Sulfurisphaera tokodaii]
Subunits: homodimer (x-ray crystallography) [Sulfurisphaera tokodaii]
Temperature optimum: 60 °C [Sulfurisphaera tokodaii]
Thermal stability: 50-90 °C (the enzyme is stable to prolonged exposure to 50°C, losing only 8% activity after 90 min incubation, as the temperature is increased the stability decreases, the enzyme is thermostable with a half-life of over 1 h at 70°C) [Sulfurisphaera tokodaii]
Organic solvents: acetonitrile (in acetonitrile the activity is reduced by over 70% for any concentration tested) [Sulfurisphaera tokodaii]; DMSO (the enzyme is relatively stable to solvents with 25% activity lost when incubated for 1 h in 20% (v/v) DMSO, at higher concentrations of DMSO the activity is reduced to below 40% of normal) [Sulfurisphaera tokodaii]; Ethanol (in 10% (v/v) ethanol activity is still 40% of normal, further increases in ethanol concentration reduce the activity until at 50% (v/v) ethanol less than 10% activity is observed) [Sulfurisphaera tokodaii]; Methanol (the activity in 10% (v/v) methanol is only 25% of normal, similar activity is observed for the higher concentrations of methanol) [Sulfurisphaera tokodaii]
Cloning: expressed in Escherichia coli [Sulfurisphaera tokodaii]
Purification: Ni-NTA column chromatography and gel filtration [Sulfurisphaera tokodaii]
Names used: L-haloacid dehalogenase [Sulfurisphaera tokodaii]

Kurihara, T. A mechanistic analysis of enzymatic degradation of organohalogen compounds (2011), Biosci. Biotechnol. Biochem., 75, 189-198.
Organisms: Pseudomonas sp., Pseudomonas sp. 113
Reaction and mechanism: (S)-2-haloacid + H2O = (R)-2-hydroxyacid + halide (reaction mechanism, overview) [Pseudomonas sp.]
Natural substrates and products: (S)-2-chloropropionic acid + H2O -> (R)-2-hydroxypropionic acid + chloride [Pseudomonas sp., Pseudomonas sp. 113]
Substrates and products: (S)-2-chloropropionic acid + H2O -> (R)-2-hydroxypropionic acid + chloride (the substrate interacts strongly with Asp10, Arg41, Lys151, and Asp180) [Pseudomonas sp.]; the enzyme reaction mechanism proceeds via an ester intermediate and a nucleophilic aspartate attacking the C-atom of the substrate to displace the halo-atom, mass spectrometral analysis of the structural changes during catalysis, overview [Pseudomonas sp., Pseudomonas sp. 113]
kcat: single turnover [Pseudomonas sp.]
Function: evolution (the enzyme belongs to the HAD superfamily) [Pseudomonas sp.]
Variants: D180A (site-directed mutagenesis of a residue that strongly interacts with the substrate) [Pseudomonas sp.]; K151A (site-directed mutagenesis of a residue that strongly interacts with the substrate) [Pseudomonas sp.]; S175A (site-directed mutagenesis of a residue that strongly interacts with the substrate) [Pseudomonas sp.]
Subunits: docking and structure analysis of enzyme mutants K151A and D180A in complex with substrate (S)-2-chloropropionic acid, molecular dynamics, overview [Pseudomonas sp.]
Crystal structure: mutant S175A in complex with chloroacetate, 2-L-chlorobutyrate, 2-L-chloro-3-methylbutyrate, 2-L-chloro-4-methylvalerate, and L-2-chloropropionamide, all substrates bound have D-configuration, except for chloroacetate [Pseudomonas sp.]
Names used: L-2-haloacid dehalogenase [Pseudomonas sp.]; L-DEX YL [Pseudomonas sp.]

Huang, J.; Xin, Y.; Zhang, W. Isolation, characterization and identification of a Paracoccus sp. 2-haloacid-degrading bacterium from the marine sponge Hymeniacidon perlevis (2011), J. Basic Microbiol., 51, 318-324.
Organisms: Hymeniacidon perlevis
Natural substrates and products: (S)-2-bromopropionic acid + H2O -> (R)-2-hydroxypropionic acid + bromide; (S)-2-chloropropionic acid + H2O -> (R)-2-hydroxypropionic acid + chloride; iodoacetic acid + H2O -> acetic acid + iodide + H+
Substrates and products: (S)-2-chloropropionic acid + H2O -> (R)-2-hydroxypropionic acid + chloride (high activity); iodoacetic acid + H2O -> acetic acid + iodide + H+ (best substrate); no activity with 2-fluoropropionic acid
Specific activity: 0.06 µmol/min/mg (substrate (S)-2-chloropropionic acid, pH 7.3, 30°C)
Function: evolution (the enzyme belongs to the Group II family); physiological function (DEH99 is a (S)-2-haloacid dehalogenase, which can degrade (S)-2-chloropropionic acid, (S)-2-bromopropionic acid, and iodoacetic acid)
pH optimum: 7.3 (assay at)
Temperature optimum: 30 °C (assay at)
Cloning: gene dehII, DNA and amino acid sequence determination and analysis
Names used: DEH99

Huang, J.; Xin, Y.; Cao, X.; Zhang, W. Phylogenetic diversity and characterization of 2-haloacid degrading bacteria from the marine sponge Hymeniacidon perlevis (2011), World J. Microbiol. Biotechnol., 27, 1787-1794.
Organisms: Hymeniacidon perlevis
Protein: from the intertidal coast of the Chinese Yellow Sea near Dalian City
Natural substrates and products: (S)-2-chloropropionic acid + H2O -> (R)-2-hydroxypropionic acid + chloride
Substrates and products: (S)-2-chloropropionic acid + H2O -> (R)-2-hydroxypropionic acid + chloride (enantioselective)
Specific activity: 0.06 µmol/min/mg (substrate (S)-2-chloropropionic acid, pH 7.3, 30°C)
Source tissue: the growth of DEH 99 strain culture is not affected by salinity of 0-15%. Growth on 1,2-dichloroethane, 3-chloro-1,2-propanediol, 2,2-dichloropropionic acid, and 2,4,6-trichlorophenol medium
pH optimum: 7.3 (assay at)
Temperature optimum: 30 °C (assay at)
Cloning: phylogenetic analysis
Names used: DEH99; S-2-haloacid dehalogenase

Bachas-Daunert, P.G.; Sellers, Z.P.; Wei, Y. Detection of halogenated organic compounds using immobilized thermophilic dehalogenase (2009), Anal. Bioanal. Chem., 395, 1173-1178.
Organisms: Sulfurisphaera tokodaii
Substrates and products: (S)-2-chloropropionic acid + H2O -> ?
KM: 1.2 mM for (S)-2-chloropropionic acid (pH 9.0, 50°C, soluble enzyme); 1.6 mM for (S)-2-chloropropionic acid (pH 9.0, 22°C, immobilized enzyme); 2.7 mM for (S)-2-chloropropionic acid (pH 9.0, 37°C, immobilized enzyme); 4.9 mM for (S)-2-chloropropionic acid (pH 9.0, 50°C, immobilized enzyme)
Specific activity: 0.9 µmol/min/mg (substrate: (S)-2-chloropropionic acid, pH 9.0, 22°C, immobilized enzyme); 3 µmol/min/mg (substrate: (S)-2-chloropropionic acid, pH 9.0, 37°C, immobilized enzyme); 6.3 µmol/min/mg (substrate: (S)-2-chloropropionic acid, pH 9.0, 50°C, immobilized enzyme); 20 µmol/min/mg (substrate: (S)-2-chloropropionic acid, pH 9.0, 50°C, soluble enzyme)
pH optimum: 9.5 (soluble and immobilized enzyme)
pH range: 8-10.5 (pH 8.0: about 50% of maximal activity, pH 10.5: about 80% of maximal activity)
Stability: the enzyme retains approximately 30% of the overall activity after immobilization
Application: analysis (the enzyme is covalently linked to an N-hydroxysuccinimidyl Sepharose resin to construct a highly specific sensor with long shelf life for the detection of L-2-haloacids)
Names used: L-HADST

Bachas-Daunert, P.G.; Law, S.A.; Wei, Y. Characterization of a recombinant thermostable dehalogenase isolated from the hot spring thermophile Sulfolobus tokodaii (2009), Appl. Biochem. Biotechnol., 159, 382-393.
Organisms: Sulfurisphaera tokodaii, Sulfurisphaera tokodaii 7
Protein: ST2570 (Q96XE7) [Sulfurisphaera tokodaii, Sulfurisphaera tokodaii 7]
Substrates and products: L-2-bromobutanoate + H2O -> 2-hydroxybutanoate + HBr (the enzyme catalyzes the stereospecific removal of bromide from the L-conformer but not the D-conformer) [Sulfurisphaera tokodaii, Sulfurisphaera tokodaii 7]; L-2-bromohexanoate + H2O -> 2-hydroxyhexanoate + HBr (the enzyme catalyzes the stereospecific removal of bromide from the L-conformer but not the D-conformer) [Sulfurisphaera tokodaii, Sulfurisphaera tokodaii 7]; L-2-bromopropionate + H2O -> lactate + HBr (the enzyme catalyzes the stereospecific removal of bromide from the L-conformer but not the D-conformer) [Sulfurisphaera tokodaii, Sulfurisphaera tokodaii 7]; L-2-chloropropionate + H2O -> lactate + HCl (the enzyme catalyzes the stereospecific removal of chloride from the L-conformer but not the D-conformer) [Sulfurisphaera tokodaii, Sulfurisphaera tokodaii 7]; the enzyme is not active toward 1,4-dibromobutane [Sulfurisphaera tokodaii, Sulfurisphaera tokodaii 7]
KM: 0.41 mM for L-2-bromohexanoate (pH 9.5, 70°C) [Sulfurisphaera tokodaii]; 1.7 mM for L-2-chloropropionate (pH 9.5, 70°C) [Sulfurisphaera tokodaii]; 1.7 mM for L-2-bromobutanoate (pH 9.5, 70°C) [Sulfurisphaera tokodaii]; 2.1 mM for L-2-bromopropionate (pH 9.5, 70°C) [Sulfurisphaera tokodaii]
pH optimum: 9.5-10 [Sulfurisphaera tokodaii]
pH range: 9-11.5 (pH 9.0: about 45% of maximal activity, pH 11.5: about 70% of maximal activity) [Sulfurisphaera tokodaii]
Temperature optimum: 70 °C [Sulfurisphaera tokodaii]
Temperature range: 50-90 °C (50°C: about 40% of maximal activity, 90°C: about 80% of maximal activity) [Sulfurisphaera tokodaii]
pH stability: 4-10 (the enzyme tolerates extreme pH conditions ranging from 4 to 10) [Sulfurisphaera tokodaii]
Thermal stability: 70 °C (4 h, enzyme remains fully active) [Sulfurisphaera tokodaii]; 80 °C (4 h, 10% loss of activity) [Sulfurisphaera tokodaii]; 90 °C (1 h, 70% loss of activity) [Sulfurisphaera tokodaii]
Cloning: expressed in Escherichia coli in a tag-free form [Sulfurisphaera tokodaii]
Purification: two-step method: heat treatment step that removes 90% of the impurities, followed by an acidification step that eliminates the remaining impurities. The easy purification procedure renders the production of this protein fast, cost effective, and suitable for large-scale production [Sulfurisphaera tokodaii]
Names used: L-2_HAD [Sulfurisphaera tokodaii]; STK_25700 (locus name) [Sulfurisphaera tokodaii]

Novak, H.R.; Sayer, C.; Isupov, M.N.; Paszkiewicz, K.; Gotz, D.; Spragg, A.M.; Littlechild, J.A. Marine Rhodobacteraceae L-haloacid dehalogenase contains a novel His/Glu dyad that could activate the catalytic water (2013), FEBS J., 280, 1664-1680.
Organisms: Rhodobacteraceae bacterium UDC319
Protein: M9P6K0 (gene DehRhb)
Reaction and mechanism: (S)-2-haloacid + H2O = (R)-2-hydroxyacid + halide (structure-function analysis, catalytic mechanism, modeling. Asp181 is proposed to participate in the activation of the catalytic water molecule required for hydrolysis of the ester intermediate, Asp186 and Lys157 in DehRhb are responsible for deprotonation of the catalytic water molecule in the second part of the enzyme reaction. In DehRhb, the catalytic water molecule is coordinated by His183 and the conserved Asp186. This residue makes an ion pair with the conserved Lys157. The His183 makes an H-bond with the catalytic Asp18 on one side and an ion pair with Glu21 on the other side. This forms a catalytic triad similar to that observed in the haloalkane dehalogenases)
Natural substrates and products: (S)-2-haloacid + H2O -> (R)-2-hydroxyacid + halide
Substrates and products: (S)-2-bromopropionic acid + H2O -> (R)-2-hydroxypropionate + bromide; (S)-2-chloropropionic acid + H2O -> (R)-2-hydroxypropionate + chloride; 2-bromoacetic acid + H2O -> 2-hydroxyacetate + bromide; 2-chloroacetic acid + H2O -> 2-hydroxyacetate + chloride; dichloroacetic acid + H2O -> ? (low activity); no activity with 2-chlorobutyric acid, trichloroacetic acid, 3-bromopropionic acid, fluoroacetate, (R)-2-chloropropionic acid, (R)-2-bromoopropionic acid, 1,2-dichloropropane, and 1-bromoheptane
KM: 6.72 mM for 2-bromoacetic acid (recombinant enzyme, pH and temperature not specified in the publication)
Function: evolution (the enzyme belongs to the HAD enzyme superfamily, which use an aspartate group as the nucleophile in their catalytic mechanism.. The HAD superfamily of enzymes also includes phosphate monoesterases, ATPases, phosphonoacetaldehyde hydrolases and phosphomutases); folding of the DehRhb monomer and active site structure with catalytic residue Asp18, overall structure modeling. The halogen cradle in enzyme DehRhb is formed by the side chains of Phe47, Ile51, Phe66, Asn125 and Trp185
Subunits: homodimer (2 * 25000, SDS-PAGE, 2 * 25600, about, sequence calculation); enzyme structure comparisons, overview. The two subunits of DehRhb are related by a molecular twofold axis to which the a2 helices from each subunit are parallel, folding of the DehRhb monomer and active site structure, structure modeling
Molecular weight: 25000 Da (2 * 25000, SDS-PAGE, 2 * 25600, about, sequence calculation); 25600 Da (2 * 25000, SDS-PAGE, 2 * 25600, about, sequence calculation)
Temperature optimum: 55 °C
Thermal stability: 30-70 °C (recombinant enzyme DehRhb has a melting temperature of 67°C, it is completely stable at 30°C, loses 10% activity at 40° and 30% at 55°C after 90mmin, 85% activity are remaining after 90 min at 50°C, 14% activity remaining after 90 min at 60°C)
Organic solvents: enzyme DehRhb has a relatively high tolerance to organic solvents, i.e. in ethanol, methanol, acetonitrile, or dimethylsulfoxide
Cloning: gene DehRhb, DNA and amino acid sequence determination and analysis, recombinant overexpression of N-terminally His-tagged enzyme in Escherichia coli strain BL21(DE3)-RIPL
Purification: recombinant N-terminally His-tagged enzyme from Escherichia coli strain BL21(DE3)-RIPL by nickel affinity chromatography and gel filtration
Names used: L-HAD; L-haloacid dehalogenase; Rhodobacteraceae family L-haloacid dehalogenase

Liao, L.; Sun, X.; Zeng, Y.; Luo, W.; Yu, Y.; Chen, B. A new L-haloacid dehalogenase from the Arctic psychrotrophic Pseudoalteromonas sp. BSW20308 (2015), Polar Biol., 38, 1161-1169.
Organisms: Pseudoalteromonas sp., Pseudoalteromonas sp. BSW20308
Protein: isolated from the Arctic marine environment [Pseudoalteromonas sp., Pseudoalteromonas sp. BSW20308]
Substrates and products: (S)-2-bromopropionic acid + H2O -> (R)-2-hydroxypropionic acid + bromide (41% activity compared to monobromoacetic acid) [Pseudoalteromonas sp., Pseudoalteromonas sp. BSW20308]; (S)-2-chlorobutyric acid + H2O -> (R)-2-hydroxybutyric acid + chloride (below 10% activity compared to monobromoacetic acid) [Pseudoalteromonas sp., Pseudoalteromonas sp. BSW20308]; (S)-2-chloropropionic acid + H2O -> (R)-2-hydroxypropionic acid + chloride (14% activity compared to monobromoacetic acid) [Pseudoalteromonas sp., Pseudoalteromonas sp. BSW20308]; dichloroacetic acid + H2O -> ? (below 10% activity compared to monobromoacetic acid) [Pseudoalteromonas sp., Pseudoalteromonas sp. BSW20308]; monobromoacetic acid + H2O -> acetic acid + bromide (best substrate) [Pseudoalteromonas sp., Pseudoalteromonas sp. BSW20308]
KM: 0.15 mM for monobromoacetic acid (pH 8.2, 25°C) [Pseudoalteromonas sp.]
Function: evolution (2-HADs can be classified into two phylogenetically distinct groups according to their substrate specificity. Group II consists of only L-HADs, which selectively act on L-2-haloalkanoic acids to produce D-2-hydroxyacids. HADIIBSW is evolutionarily distinct from previously characterized L-HADs, sharing only 34% identity with L-HAD (DehRhb) from a Rhodobacteraceae family bacterium UDC319 as the closest relative) [Pseudoalteromonas sp.]
Subunits: x * 27800, about, sequence calculation, x * 25600-35600, recombinant tagged enzyme, SDS-PAGE, x * 32500, about, recombinant tagged enzyme, sequence calculation [Pseudoalteromonas sp.]
Molecular weight: 27800 Da (x * 27800, about, sequence calculation, x * 25600-35600, recombinant tagged enzyme, SDS-PAGE, x * 32500, about, recombinant tagged enzyme, sequence calculation) [Pseudoalteromonas sp.]; 32500 Da (x * 27800, about, sequence calculation, x * 25600-35600, recombinant tagged enzyme, SDS-PAGE, x * 32500, about, recombinant tagged enzyme, sequence calculation) [Pseudoalteromonas sp.]
pH optimum: 8.2 (assay at) [Pseudoalteromonas sp.]
Temperature optimum: 40 °C [Pseudoalteromonas sp.]
Temperature range: 10-65 °C (activity range, 20% of maximal activity at 10°C, about 80% at 60°C, inactivation above 65°C) [Pseudoalteromonas sp.]
Thermal stability: 40 °C (purified recombinant enzyme, 2 h, completely stable up to) [Pseudoalteromonas sp.]; 60 °C (purified recombinant enzyme, 2 h, 40% activity remaining) [Pseudoalteromonas sp.]; 65 °C (purified recombinant enzyme, 2 h, inactivation) [Pseudoalteromonas sp.]
Organic solvents: acetonitrile (20-40% of activity remains after incubation in 40% of DMSO) [Pseudoalteromonas sp.]; DMSO (about 92% of activity remains after incubation in 40% of DMSO) [Pseudoalteromonas sp.]; Ethanol (20-40% of activity remains after incubation in 40% of DMSO) [Pseudoalteromonas sp.]; Methanol (20-40% of activity remains after incubation in 40% of DMSO) [Pseudoalteromonas sp.]
Cloning: phylogenetic analysis, recombinant expression of N-terminally His- and S-tagged enzyme in Escherichia coli strain BMRosetta [Pseudoalteromonas sp.]
Purification: recombinant N-terminally His- and S-tagged enzyme from Escherichia coli strain BMRosetta by affinity purification followed by gel filtration, to homogeneity [Pseudoalteromonas sp.]
Application: the L-haloacid dehalogenase from a psychrotrophic Pseudoalteromonas from the Arctic revealed its potential in industrial applications such as in synthetic chemistry and environmental protection [Pseudoalteromonas sp.]
Names used: 2-HAD [Pseudoalteromonas sp.]; 2-haloacid dehalogenase [Pseudoalteromonas sp.]; 2-haloalkanoate dehalogenase [Pseudoalteromonas sp.]; HADIIBSW [Pseudoalteromonas sp.]; L-HAD [Pseudoalteromonas sp.]; L-haloacid dehalogenase [Pseudoalteromonas sp.]

Wang, Y.; Xin, Y.; Cao, X.; Xue, S. Enhancement of L-2-haloacid dehalogenase expression in Pseudomonas stutzeri DEH138 based on the different substrate specificity between dehalogenase-producing bacteria and their dehalogenases (2015), World J. Microbiol. Biotechnol., 31, 669-673.
Organisms: Pseudomonas stutzeri, Pseudomonas stutzeri DEH138
Protein: isolated from the intertidal marine sponge Hymeniacidon perlevis [Pseudomonas stutzeri, Pseudomonas stutzeri DEH138]
Natural substrates and products: 2-chloropropionate + H2O -> 2-hydroxypropionate + chloride [Pseudomonas stutzeri, Pseudomonas stutzeri DEH138]
Substrates and products: dichloroacetate + H2O -> ? [Pseudomonas stutzeri, Pseudomonas stutzeri DEH138]; DL-2-bromobutyrate + H2O -> ? [Pseudomonas stutzeri, Pseudomonas stutzeri DEH138]; DL-2-bromopropionate + H2O -> ? [Pseudomonas stutzeri]; DL-2-chlorobutyrate + H2O -> ? [Pseudomonas stutzeri]; DL-2-chloropropionate + H2O -> ? [Pseudomonas stutzeri, Pseudomonas stutzeri DEH138]; L-2-chloropropionate + H2O -> D-2-hydroxypropionate + chloride [Pseudomonas stutzeri]; monobromoacetate + H2O -> hydroxyacetate + bromide [Pseudomonas stutzeri]; monochloroacetate + H2O -> hydroxyacetate + chloride [Pseudomonas stutzeri]; monoiodoacetate + H2O -> hydroxyacetate + iodide [Pseudomonas stutzeri]; L-2-haloacid dehalogenase acts specifically on L-2-haloalkanoic acids to produce D-2-hydroxyalkanoic acids, which have potential applications in chemical industries and bioremediation. No activity with DL-2-fluopropionate, 3-chloropropionate, 2,2-dichloropropionate, DL-2-chloropropionamide, and DL-2-bromopropionamide [Pseudomonas stutzeri, Pseudomonas stutzeri DEH138]
Source tissue: the organism is capable of using 2-chloropropionate, dichloroacetate, monochloroacetate, monobromoacetate, monoiodoacetate, DL-2-chloropropionate, and DL-2-bromopropionate as sole carbon source, 2-chloropropionate induces the expression of the enzyme, optimization of enzyme production, overview [Pseudomonas stutzeri]
Application: L-2-haloacid dehalogenase acts specifically on L-2-haloalkanoic acids to produce D-2-hydroxyalkanoic acids, which have potential applications in chemical industries and bioremediation [Pseudomonas stutzeri]
Names used: L-2-haloacid dehalogenase [Pseudomonas stutzeri]; L-DEX [Pseudomonas stutzeri]

Peng, P.; Zheng, Y.; Koehorst, J.J.; Schaap, P.J.; Stams, A.J.M.; Smidt, H.; Atashgahi, S. Concurrent haloalkanoate degradation and chlorate reduction by Pseudomonas chloritidismutans AW-1T (2017), Appl. Environ. Microbiol., 83, e00325-17 .
Organisms: Stutzerimonas chloritidismutans, Stutzerimonas chloritidismutans AW-1T
Natural substrates and products: L-2-haloacid + H2O -> D-2-hydroxyacid + halide [Stutzerimonas chloritidismutans, Stutzerimonas chloritidismutans AW-1T]
Substrates and products: 2-chlorobutyrate + H2O -> 2-hydroxybutyrate + chloride (low activity) [Stutzerimonas chloritidismutans]; bromoacetate + H2O -> hydroxyacetate + bromide (highest activity) [Stutzerimonas chloritidismutans]; chloroacetate + H2O -> hydroxyacetate + chloride (high activity) [Stutzerimonas chloritidismutans]; D-2-bromopropionate + H2O -> L-2-hydroxypropionate + bromide (high activity) [Stutzerimonas chloritidismutans, Stutzerimonas chloritidismutans AW-1T]; D-2-chloropropionate + H2O -> L-2-hydroxypropionate + chloride (very low activity) [Stutzerimonas chloritidismutans, Stutzerimonas chloritidismutans AW-1T]; DL-2-chloropropionate + H2O -> DL-2-hydroxypropionate + chloride (high activity) [Stutzerimonas chloritidismutans]; L-2-bromopropionate + H2O -> D-2-hydroxypropionate + bromide (high activity) [Stutzerimonas chloritidismutans]; L-2-chloropropionate + H2O -> D-2-hydroxypropionate + chloride (high activity) [Stutzerimonas chloritidismutans, Stutzerimonas chloritidismutans AW-1T]; no activity with 4-chlorobutyrate, 3-chloropropionate, 3-bromopropionate, 3-iodopropionate, or 2,3-dichloropropionate [Stutzerimonas chloritidismutans, Stutzerimonas chloritidismutans AW-1T]
Specific activity: 0.09 µmol/min/mg (with D-2-chloropropionate as substrate, at pH 10.5 and 30°C) [Stutzerimonas chloritidismutans]; 0.39 µmol/min/mg (with 2-chlorobutyrate as substrate, at pH 10.5 and 30°C) [Stutzerimonas chloritidismutans]; 1.43 µmol/min/mg (with chloroacetate as substrate, at pH 10.5 and 30°C) [Stutzerimonas chloritidismutans]; 1.48 µmol/min/mg (with D-2-bromopropionate as substrate, at pH 10.5 and 30°C) [Stutzerimonas chloritidismutans]; 1.5 µmol/min/mg (with DL-2-chloropropionate as substrate, at pH 10.5 and 30°C) [Stutzerimonas chloritidismutans]; 1.54 µmol/min/mg (with L-2-bromopropionate as substrate, at pH 10.5 and 30°C) [Stutzerimonas chloritidismutans]; 1.58 µmol/min/mg (with L-2-chloropropionate as substrate, at pH 10.5 and 30°C) [Stutzerimonas chloritidismutans]; 2.1 µmol/min/mg (with bromoacetate as substrate, at pH 10.5 and 30°C) [Stutzerimonas chloritidismutans]
pH optimum: 10.5 [Stutzerimonas chloritidismutans]
Temperature range: 25-40 °C (about 60% activity 20°C, about 80% activity 25°C, 100% activity at 30-35°C, about 109% activity 40°C) [Stutzerimonas chloritidismutans]
Names used: L-2-haloacid dehalogenase [Stutzerimonas chloritidismutans]; L-DEX [Stutzerimonas chloritidismutans]